PPP1R18
Organism: Homo sapiens
Identifier: Q6NYC8
Protein name: Phostensin

Regulation collected from pathway and interaction resources:
1. AR (Androgen receptor) regulates transcription of PPP1R18 [HTRIdb; PMID 20610535]
2. FOXP3 (Forkhead box protein P3) regulates transcription of PPP1R18 [HTRIdb; PMID 20554955]
3. Small molecules without a cited paper, each acts on PPP1R18: 60750 [CancerDrugsDB]
4. Binding partners, no direction known: CARD9 [HuRI, IntAct; PMID 25416956, 31515488]; CCDC102B [HuRI, IntAct; PMID 25416956, 32296183]; DES [HuRI, IntAct; PMID 25416956, 32296183]; FSD2 [HuRI, IntAct; PMID 25416956, 32296183]; HOMER3 [HuRI, IntAct; PMID 25416956, 32296183]; KASH5 [HuRI, IntAct; PMID 25416956, 32296183]; KRT15 [HuRI, IntAct; PMID 25416956, 32296183]; KRT31 [HuRI, IntAct; PMID 25416956, 32296183]; MID2 [HuRI, IntAct; PMID 25416956, 32296183]; PPP1CA [HINT, HPRD, IntAct, Lit-BM-17; PMID 17374523, 22321011, 25593058, 28330616, 33961781, 26186194]; PPP1CC [HINT, Lit-BM-17; PMID 21382349, 23080069, 24366813, 33961781, 26186194]; STX11 [HuRI, IntAct; PMID 25416956, 32296183]; TRIM27 [HuRI, IntAct; PMID 21516116, 25416956, 32296183]; TRIM54 [HuRI, IntAct; PMID 25416956, 32296183]; VPS52 [HuRI, IntAct; PMID 25416956, 32296183]

Intercellular roles and location: intracellular